An enzyme

## Reaction
  maltose + phosphate = D-glucose + beta-D-glucose 1-phosphate

## Reactions in KEGG
  Maltose + Orthophosphate <=> D-Glucose + beta-D-Glucose 1-phosphate (R06040)
  Maltose + Orthophosphate <=> D-Glucose + beta-D-Glucose 1-phosphate (R01555)

## Substrates
  maltose; phosphate

## Products
  D-glucose; beta-D-glucose 1-phosphate

## Pathways
  Starch and sucrose metabolism (map00500)
  Metabolic pathways (map01100)

This enzyme is maltose phosphorylase.
EC 2.4.1.8
Class: Transferases > Glycosyltransferases > Hexosyltransferases
Systematic name: maltose:phosphate 1-beta-D-glucosyltransferase

## Orthologs
  maltose phosphorylase (mapA, K00691)

## History
  EC 2.4.1.8 created 1961

## References
  Doudoroff M. Disaccharide phosphorylases. In: Boyer PD, Lardy H, Myrback K (eds). The Enzymes. 2nd ed. Vol. 5. New York: Academic Press; 1961. p. 229-236.
  FITTING C and DOUDOROFF M. Phosphorolysis of maltose by enzyme preparations from Neisseria meningitidis. J Biol Chem 199:153-63 (1952) PMID:12999827
  Putman EW et al. The structure of D-glucose-D-xylose synthesized by maltose phosphorylase. J Am Chem Soc 77:4351-4353 (1955)
  WOOD BJ and RAINBOW C. The maltophosphorylase of beer lactobacilli. Biochem J 78:204-9 (1961) PMID:13786484
